GAS4 (SGD:S000005492)
GO-CAM causal activity model. Organism: Saccharomyces cerevisiae S288C.

Annotated activities:
- GAS4 has 1,3-beta-glucanosyltransferase activity [PMID 17397106]
- GAS4 acts in ascospore wall assembly [PMID 17189486]
Other statements:
- GAS4 (located in fungal-type cell wall) [PMID 10383953]
- GAS4 (located in fungal-type vacuole) [PMID 26928762]